A drug group

[Class]
- Cardiovascular agent
- DG01532  Nicotinic cholinergic receptor agonist
- Neuropsychiatric agent
- DG01490  Muscarinic cholinergic receptor agonist
- Ophthalmic agent
- DG03201  Intraocular pressure lowering agent
- Metabolizing enzyme substrate
- DG02974  ACHE substrate

The drug group described above: Acetylcholine
KEGG drug group DG01133

[Members]
- C01996  Acetylcholine
- D00999  Acetylcholine chloride (JP18/USP/INN)  <JP/US>

[Comment]
- ATC code: S01EB09
